yes1 (ZFIN:ZDB-GENE-050126-1)
Organism: Danio rerio
Type: Gene Ontology causal activity model

Annotated activities:
- yes1 acts causally upstream of or within convergent extension involved in gastrulation [genetic interaction: PMID 15815683]
- yes1 acts causally upstream of or within regulation of protein kinase activity [genetic interaction: PMID 17611617]
- yes1 acts causally upstream of or within protein autophosphorylation [direct assay: PMID 15572145]
- yes1 acts causally upstream of or within adherens junction maintenance [genetic interaction: PMID 26860872]
- yes1 has protein tyrosine kinase activity [direct assay: PMID 15572145]